cxcr4b (ZFIN:ZDB-GENE-010614-1)
GO-CAM causal activity model. Organism: Danio rerio.

Annotated activities:
- cxcr4b has G protein-coupled chemoattractant receptor activity [mutant phenotype: PMID 15340012]
- cxcr4b acts causally upstream of or within posterior lateral line neuromast primordium migration [genetic interaction: PMID 17394634]
- cxcr4b acts causally upstream of or within positive chemotaxis [mutant phenotype: PMID 15340012]
- cxcr4b acts causally upstream of or within regulation of axon extension [direct assay: PMID 15097993]
- cxcr4b acts causally upstream of or within regulation of intracellular pH [mutant phenotype: PMID 25843033]
- cxcr4b acts causally upstream of or within cell migration [mutant phenotype: PMID 12444253]
- cxcr4b acts causally upstream of or within regulation of inflammatory response to wounding [mutant phenotype: PMID 28220184]
- cxcr4b acts causally upstream of or within animal organ morphogenesis [mutant phenotype: PMID 12444253]
- cxcr4b acts causally upstream of or within not fin regeneration [mutant phenotype: PMID 16586100]
- cxcr4b acts causally upstream of or within retinal ganglion cell axon guidance [genetic interaction: PMID 17267551]
- cxcr4b acts causally upstream of or within regulation of neutrophil chemotaxis [mutant phenotype: PMID 28220184]
- cxcr4b acts causally upstream of or within neuron migration [mutant phenotype: PMID 19595689]
- cxcr4b acts causally upstream of or within response to lipopolysaccharide [mutant phenotype: PMID 19110060]
- cxcr4b acts causally upstream of or within response to bacterium [mutant phenotype: PMID 28332618]
- cxcr4b acts causally upstream of or within trigeminal sensory nucleus development [mutant phenotype: PMID 23382464]
- cxcr4b acts causally upstream of or within negative regulation of neutrophil chemotaxis [mutant phenotype: PMID 20592249]
- cxcr4b acts causally upstream of or within forebrain development [mutant phenotype: PMID 19595689]
- cxcr4b acts causally upstream of or within ameboidal-type cell migration [mutant phenotype: PMID 16678780]
- cxcr4b acts causally upstream of or within induction of positive chemotaxis [mutant phenotype: PMID 15068797]
- cxcr4b acts causally upstream of or within axon guidance [mutant phenotype: PMID 17537794]
- cxcr4b acts causally upstream of or within primordial germ cell migration [mutant phenotype: PMID 15068797]
- cxcr4b acts causally upstream of or within tissue regeneration [expression pattern: PMID 16205622]
- cxcr4b acts causally upstream of or within germ cell development [mutant phenotype: PMID 17517144]
Other statements:
- cxcr4b (located in plasma membrane) [direct assay: PMID 20592249]